Pathway: isopentenyl diphosphate biosynthesis via DXP pathway
Organism: Burkholderia mallei (strain NCTC 10229)

Class: Isoprenoid biosynthesis

Sub-pathway: isopentenyl diphosphate from 1-deoxy-D-xylulose 5-phosphate
Step 1 of 6: 1-deoxy-D-xylulose 5-phosphate reductoisomerase, gene dxr (BMA10229_A3261), UniProt A2SB78, EC 1.1.1.267
  1-deoxy-D-xylulose 5-phosphate + NADPH + H(+) => 2-C-methyl-D-erythritol 4-phosphate + NADP(+) [RHEA:13717]
  Cofactors: Mg(2+), Mn(2+)
  Evidence for the pathway: by sequence model
Step 2 of 6: 2-C-methyl-D-erythritol 4-phosphate cytidylyltransferase, gene ispD (BMA10229_A3319), UniProt A2SBD6, EC 2.7.7.60
  2-C-methyl-D-erythritol 4-phosphate + CTP + H(+) = 4-CDP-2-C-methyl-D-erythritol + diphosphate [RHEA:13429]
  Evidence for the pathway: by sequence model
Step 3 of 6: 4-diphosphocytidyl-2-C-methyl-D-erythritol kinase, gene ispE (BMA10229_A1504), UniProt A2S6B7, EC 2.7.1.148
  4-CDP-2-C-methyl-D-erythritol + ATP = 4-CDP-2-C-methyl-D-erythritol 2-phosphate + ADP + H(+) [RHEA:18437]
  Evidence for the pathway: by sequence model
Step 4 of 6: 2-C-methyl-D-erythritol 2,4-cyclodiphosphate synthase, gene ispF (BMA10229_A3320), UniProt A2SBD7, EC 4.6.1.12
  4-CDP-2-C-methyl-D-erythritol 2-phosphate = 2-C-methyl-D-erythritol 2,4-cyclic diphosphate + CMP [RHEA:23864]
  Cofactors: a divalent metal cation
  Function: Involved in the biosynthesis of isopentenyl diphosphate (IPP) and dimethylallyl diphosphate (DMAPP), two major building blocks of isoprenoid compounds. Catalyzes the conversion of 4-diphosphocytidyl-2-C-methyl-D-erythritol 2-phosphate (CDP-ME2P) to 2-C-methyl-D-erythritol 2,4-cyclodiphosphate (ME-CPP) with a corresponding release of cytidine 5-monophosphate (CMP).
  Evidence for the pathway: by sequence model
Step 5 of 6: 4-hydroxy-3-methylbut-2-en-1-yl diphosphate synthase (flavodoxin), gene ispG (BMA10229_A0062), UniProt A2S2A2, EC 1.17.7.3
  (2E)-4-hydroxy-3-methylbut-2-enyl diphosphate + oxidized [flavodoxin] + H2O + 2 H(+) = 2-C-methyl-D-erythritol 2,4-cyclic diphosphate + reduced [flavodoxin] [RHEA:43604]
  Cofactors: [4Fe-4S] cluster
  Evidence for the pathway: by sequence model
